Organism: Synechocystis sp. (strain ATCC 27184 / PCC 6803 / Kazusa)

Member: Anhydro-N-acetylmuramic acid kinase, gene anmK (slr1179), UniProt P74706, EC 2.7.1.170
  1,6-anhydro-N-acetyl-beta-muramate + ATP + H2O = N-acetyl-D-muramate 6-phosphate + ADP + H(+) [RHEA:24952]
  Evidence for the pathway: by sequence model

Pathway: peptidoglycan recycling (cell wall biogenesis) in Synechocystis sp. (strain ATCC 27184 / PCC 6803 / Kazusa).
